3-Carbamoyl-2-phenylpropionic acid (cpd16399) in ModelSEED biochemistry

formula C10H10NO4, charge -1, mass 208.0; SMILES NC(=O)OCC(C(=O)[O-])c1ccccc1; InChIKey AYRIVCKWIAUVOO-UHFFFAOYSA-M

KEGG C16591

Formed in:
- H2O + NAD + 3-Carbamoyl-2-phenylpropionaldehyde => NADH + 2 H+ + 3-Carbamoyl-2-phenylpropionic acid (rxn11835, EC 1.2.1.5)
- 5-Phenyl-1,3-oxazinane-2,4-dione => 3-Carbamoyl-2-phenylpropionic acid (rxn11839)
- H2O + 5-Phenyl-1,3-oxazinane-2,4-dione <=> H+ + 3-Carbamoyl-2-phenylpropionic acid (rxn12037)